XMP biosynthesis via salvage pathway in Listeria innocua serovar 6a (strain ATCC BAA-680 / CLIP 11262)

Class: Purine metabolism

Sub-pathway: XMP from xanthine
Step 1 of 1: Xanthine phosphoribosyltransferase, gene xpt (lin1998), UniProt Q92AC4, EC 2.4.2.22
  XMP + diphosphate = xanthine + 5-phospho-alpha-D-ribose 1-diphosphate [RHEA:10800]
  Location: Cytoplasm
  Function: Converts the preformed base xanthine, a product of nucleic acid breakdown, to xanthosine 5'-monophosphate (XMP), so it can be reused for RNA or DNA synthesis.
  Evidence for the pathway: by sequence model
